Ncoa2: innate immunity interactions
Curated in InnateDB. Organism: Mus musculus.

AR interacts with Ncoa2 (physical association). pull down, PMID 8643509
ESR1 interacts with Ncoa2 (physical association). fluorescence microscopy, PMID 11117532; pull down, PMID 8643509
Ncoa2 interacts with Irf3 (physical association). anti bait coimmunoprecipitation, macrophage, ascites, PMID 16362036
Ncoa2 interacts with Nr3c1 (physical association). pull down, PMID 8643509